superpathway of L-asparagine biosynthesis

Source: MetaCyc pathway diagram

Identifier: PWY0-1325

Processes:
1. gln + H2O + ATP + asp => asn + AMP + glu + H+ + diphosphate
   catalysed by: asparagine synthetase (needs or is activated by Mg2+) (inhibited by GTP, CTP, ADP, asn, chloride, diphosphate, iodoacetamide, GDP, N-ethylmaleimide, UTP, D-aspartate, p-chloromercuribenzoate, AMP, ITP, carbamoyl phosphate); asparagine synthetase; AsnB (needs or is activated by Mg2+) (inhibited by L-glutamate γ-methyl ester, (2S, 3S)-3-methylaspartate, adenylyl-imidodiphosphate, 3-sulfinoalanine)
2. asp + ammonium + ATP => asn + AMP + H+ + diphosphate
   catalysed by: AsnB; AsnA (needs or is activated by Mg2+) (inhibited by AMP, ammonia, asn)
